MNXR150946: cembrene A synthase

Reaction: diphosphate (MNXM11) + (R)-cembrene A (MNXM739129) = (2E,6E,10E)-geranylgeranyl diphosphate (MNXM728266)
Mass and charge balanced.
Compounds:
- diphosphate (MNXM11; chebi:33019), HO7P2, charge -3, SMILES [H]OP(=O)([O-])OP(=O)([O-])[O-]
- (R)-cembrene A (MNXM739129; metacycM:CPD-16930), C20H32, charge 0, SMILES C=C(C)[C@H]1C/C=C(\C)CC/C=C(/C)CC/C=C(/C)CC1
- (2E,6E,10E)-geranylgeranyl diphosphate (MNXM728266; chebi:58756), C20H33O7P2, charge -3, SMILES CC(C)=CCC/C(C)=C/CC/C(C)=C/CC/C(C)=C/COP(=O)([O-])OP(=O)([O-])[O-]
EC numbers: 4.2.3.150 (cembrene A synthase)

The same reaction in each source database:
- MetaCyc RXN-15707: geranylgeranyl diphosphate => (R)-cembrene A + diphosphate
- ModelSEED rxn40914: Geranylgeranyl diphosphate = PPi + H+ + (1Z,5Z,9E,12R)-1,5,9-trimethyl-12-(prop-1-en-2-yl)cyclotetradeca-1,5,9-triene
